MNXR121490: reaction in the MetaNetX namespace

Reaction: CO2 (MNXM13) + 2-(5-methylsulfanyl)oxopentanoate (MNXM2791) = 2-[2-(methylsulfanyl)ethyl]-3-oxobutanedioate (MNXM164100) + H(+) (MNXM1)
Mass and charge balanced.
Compounds:
- CO2 (MNXM13; chebi:16526), CO2, charge 0, SMILES O=C=O
- 2-(5-methylsulfanyl)oxopentanoate (MNXM2791; chebi:58815), C6H9O3S, charge -1, SMILES CSCCCC(=O)C(=O)[O-]
- 2-[2-(methylsulfanyl)ethyl]-3-oxobutanedioate (MNXM164100; metacycM:CPD-19486), C7H8O5S, charge -2, SMILES CSCCC(C(=O)[O-])C(=O)C(=O)[O-]
- H(+) (MNXM1; mnx:PROTON), H, charge 1, SMILES [H+]

The same reaction in each source database:
- MetaCyc RXN-18198: 2-[2-(methylsulfanyl)ethyl]-3-oxobutanedioate + H+ => 5-(methylsulfanyl)-2-oxopentanoate + CO2
- ModelSEED rxn43041: H+ + 2-[2-(methylsulfanyl)ethyl]-3-oxobutanedioate = CO2 + 2-Oxo-5-methylthiopentanoic acid
